MNXR181982: (S)-dihydroorotate:quinone oxidoreductase

Reaction: ubiquinol-9 + orotate = ubiquinone-9 + (S)-dihydroorotate
Mass and charge balanced.
Compounds:
- ubiquinol-9 (MNXM1094084; chebi:84424), C54H84O4, charge 0, SMILES COC1=C(O)C(C)=C(C/C=C(\C)CC/C=C(\C)CC/C=C(\C)CC/C=C(\C)CC/C=C(\C)CC/C=C(\C)CC/C=C(\C)CC/C=C(\C)CCC=C(C)C)C(O)=C1OC
- orotate (MNXM235; chebi:30839), C5H3N2O4, charge -1, SMILES O=C1C=C(C(=O)[O-])NC(=O)N1
- ubiquinone-9 (MNXM1363635; chebi:18160), C54H82O4, charge 0, SMILES COC1=C(OC)C(=O)C(C/C=C(\C)CC/C=C(\C)CC/C=C(\C)CC/C=C(\C)CC/C=C(\C)CC/C=C(\C)CC/C=C(\C)CC/C=C(\C)CCC=C(C)C)=C(C)C1=O
- (S)-dihydroorotate (MNXM252; chebi:30864), C5H5N2O4, charge -1, SMILES O=C1C[C@@H](C(=O)[O-])NC(=O)N1
EC numbers: 1.3.5.2 (dihydroorotate dehydrogenase (quinone))

The same reaction in each source database:
- ModelSEED rxn36698 ((S)-dihydroorotate:quinone oxidoreductase; (S)-dihydroorotate:(acceptor) oxidoreductase; (S)-dihydroorotate:acceptor oxidoreductase; DHOD (ambiguous); DHODH; DHODase (ambiguous); DHOdehase (ambiguous); DIHYDROOROTATE-DEHYDROGENASE-RXN.c.metaexp.CPD-9957_UBIQUINONE-9; dihydroorotate dehydrogenase (quinone); dihydroorotate:ubiquinone oxidoreductase): S-Dihydroorotate + Ubiquinone-9 = Orotate + ubiquinol(9)
- ModelSEED rxn36703 ((S)-dihydroorotate:quinone oxidoreductase; (S)-dihydroorotate:(acceptor) oxidoreductase; (S)-dihydroorotate:acceptor oxidoreductase; DHOD (ambiguous); DHODH; DHODase (ambiguous); DHOdehase (ambiguous); DIHYDROOROTATE-DEHYDROGENASE-RXN.p.metaexp.CPD-9957_UBIQUINONE-9; dihydroorotate dehydrogenase (quinone); dihydroorotate:ubiquinone oxidoreductase): S-Dihydroorotate + Ubiquinone-9 = Orotate + ubiquinol(9)
- ModelSEED rxn37590 (dihydroorotate dehydrogenase (quinone); (S)-dihydroorotate:(acceptor) oxidoreductase; (S)-dihydroorotate:acceptor oxidoreductase; (S)-dihydroorotate:quinone oxidoreductase; DHOD (ambiguous); DHODH; DHODase (ambiguous); DHOdehase (ambiguous); DIHYDROOROTATE-DEHYDROGENASE-RXN.w.plantexp.CPD-9957_UBIQUINONE-9; dihydroorotate:ubiquinone oxidoreductase): S-Dihydroorotate + Ubiquinone-9 = Orotate + ubiquinol(9)
